Reaction: geranylfarneyl-diphosphate diphosphate-lyase (cyclizing, (2E)-alpha-cericerene-forming)
KEGG reaction R13235

Equation:
all-trans-Pentaprenyl diphosphate <=> (2E)-alpha-Cericerene + Diphosphate

Compounds:
Diphosphate (C00013, H4P2O7)
all-trans-Pentaprenyl diphosphate (C04217, C25H44O7P2)
(2E)-alpha-Cericerene (C22845, C25H40)

Enzymes:
(2E)-alpha-cericerene synthase (EC 4.2.3.219)

Cross-references:
RHEA: 78294
